EC 3.2.2.29: thymine-DNA glycosylase (BRENDA) (part 2 of 3)
Reaction: Hydrolyses mismatched double-stranded DNA and polynucleotides, releasing free thymine.

Substrates and products (continued):
- thymine-mismatched double-stranded DNA + H2O -> thymine + double-stranded DNA with abasic site (45-bp DNA heteroduplexes that bear single G/T, O6-methyguanine, 2,6-diaminopurine/T, 2-amino-6-(methylamino)-purine/T, 2-aminopurine/T, and G/O4-methylthymine mispairs. The bases 5' to the poorly matched G are altered in selected G/T substrates to yield mispairs in four different contexts, ApG, CpG, GpG, and TpG. The recombinant thymine glycosylase is incubated with the 45-bp DNA substrates, each labeled at the 5'-terminus of the strand containing the mismatched T. The rate of incision is greatest with DNA containing the G/T mispair followed by the DNA containing the O6-methylguanine/T mispair and the DNA with the 2-amino-6-(methylamino)purine/T mispair. The extent of reaction is 90%, 40%, and 20% respectively. DNA substrates containing 2,6-diaminopurine/T, 2-aminopurine/T, and G/O4-methylthymine mispairs are not incised. The amount of incision of the 45-bp DNA substrates containing G/T mispairs in the CpG context is 3-12fold greater than in the TpG, GpG, and ApG contexts); Homo sapiens [Sibghat-Ullah; Gallinari 1996]
- thymine-mismatched double-stranded DNA + H2O -> thymine + double-stranded DNA with abasic site (DNA containing a single G/T mismatch); Mus musculus [Li 2007]
- thymine-mismatched double-stranded DNA + H2O -> thymine + double-stranded DNA with abasic site (G-T mismatch is only a poor substrate for Thd1p); Drosophila melanogaster [Hardeland 2003]
- thymine-mismatched double-stranded DNA + H2O -> thymine + double-stranded DNA with abasic site (cleaves thymine from mutagenic G/T mispairs. Recognizes many additional lesions, and has a strong preference for nucleobases paired with guanine rather than adenine. hTDG avoids cytosine, despite the million-fold excess of normal G/C pairs over G/T mispairs); Homo sapiens [Bennett 2006]
- thymine-mismatched double-stranded DNA + H2O -> thymine + double-stranded DNA with abasic site (each molecule of thymine DNA glycosylase removes only one molecule of thymine from DNA containing a G/T mismatch because it binds tightly to the apurinic DNA site left after removal of thymine. The 5'-flanking base pair to G/T mismatches influences the rate of removal of thymine. Thymine DNA glycosylase can also remove thymine from mismatches with S6-methylthioguanine, but, unlike G/T mismatches, a 5'-C-G does not have a striking effect on the rate. Thymine removal is fastest when it is from a G/T mismatch with a 5'-flanking C/G pair, suggesting that the rapid reaction of this substrate involves contacts between the enzyme and oxygen 6 or the N-1 hydrogen of the mismatched guanine as well as the 5'-flanking C/G pair); Homo sapiens [Waters 1998]
- thymine-mismatched double-stranded DNA + H2O -> thymine + double-stranded DNA with abasic site (ethenocytosine base-paired with guanine within a CpG site (i.e. CpG-ethenocytosine-DNA) is by far the best substrate. The next best substrates are DNA duplexes containing TpG/ethenocytosine, GpG/ethenocytosine, and CpG/T. The worst substrates are DNA duplexes containing ApG/ethenocytosine and TpG/T. DNA containing ethenocytosine is bound much more tightly than DNA containing a G/T mismatch); Homo sapiens [Abu 2003]
- thymine-mismatched double-stranded DNA + H2O -> thymine + double-stranded DNA with abasic site (excision of thymine from T/G mismatches); Homo sapiens [Saparbaev 1998]
- thymine-mismatched double-stranded DNA + H2O -> thymine + double-stranded DNA with abasic site (in addition to uracil and thymine, the protein can also remove 5-bromouracil from mispairs with guanine); Homo sapiens [Neddermann 1994]
- thymine-mismatched double-stranded DNA + H2O -> thymine + double-stranded DNA with abasic site (paired with guanine); Homo sapiens [Hardeland 2003]
- thymine-mismatched double-stranded DNA + H2O -> thymine + double-stranded DNA with abasic site (removes thymine from G/T mismatches); Homo sapiens [Cortazar 2007]
- thymine-mismatched double-stranded DNA + H2O -> thymine + double-stranded DNA with abasic site (removes thymine from T/G mismatches); Pyrobaculum aerophilum [Yang 2000]
- thymine-mismatched double-stranded DNA + H2O -> thymine + double-stranded DNA with abasic site (the enzyme is capable for hydrolyzing the carbon-nitrogen bond between the sugar-phosphate backbone of the DNA and a mispaired thymine. In addition to G/T, the enzyme can remove thymine also from C/T and T/T mispairs in the order of decreasing efficiency: G/T, C/T, T/T. It has no detectable endonucleolytic activity on apyrimidinic sites and does not catalyze the removal of thymine from A/T pairs or from single-stranded DNA); Homo sapiens [Neddermann 1993]
- thymine-mismatched double-stranded DNA + H2O -> thymine + double-stranded DNA with abasic site (the enzyme is capable of removing thymine that has mispaired with 3,N4-ethenocytosine, butanone-ethenocytosine, butanone-ethenoguanine, heptanone-ethenocytosine, or heptanone-ethenoguanine in vitro); Homo sapiens [Goto 2014]
- thymine-mismatched double-stranded DNA + H2O -> thymine + double-stranded DNA with abasic site (the recombinant enzyme shows a significant preference for G/T mispairs in a CpG context. The enzyme is also capable of processing mismatches between thymine and 6-O-methylguanine, whereby it generates an apyrimidinic site opposite the modified guanine. TDG preferentially addresses 6-O-methyl G/T mispairs when the neighboring base 5' to the 6-O-methyl G is a C rather than a G. TDG is the only enzyme present in the HeLa nuclear extracts capable of processing G/T mispairs in oligonucleotide substrate); Homo sapiens [Neddermann 1996]
- thymine-mismatched double-stranded DNA + H2O -> thymine + double-stranded DNA with abasic site (thymine DNA glycosylase excises thymine from G/T mispairs. Human TDG activity is reduced 102.3104.3fold for A/X relative to G/X pairs and reduced further for A/X pairs with a 5' pair other than C/G. The effect of altering the 5' pair and/or the opposing base (G/X versus A/X) is greater for substrates that are larger (bromodeoxyuridine, dT) or have a more stable N-glycosidic bond (such as dT). The largest CpG context effects are observed for the excision of thymine); Homo sapiens [Morgan 2007]
- thymine-mismatched double-stranded DNA + H2O -> thymine + double-stranded DNA with abasic site (thymine-DNA glycosylase is more active on mismatches containing uracil than on mismatches containing thymine); Homo sapiens [Waters 2000]
- uracil-mismatched double-stranded DNA + H2O -> uracil + double-stranded DNA with abasic site; Homo sapiens [Bennett 2006, Hardeland 2003, Malik 2015]
- uracil-mismatched double-stranded DNA + H2O -> uracil + double-stranded DNA with abasic site (excision of uracil from U/G mismatches); Homo sapiens [Saparbaev 1998]
- uracil-mismatched double-stranded DNA + H2O -> uracil + double-stranded DNA with abasic site (in addition to uracil and thymine, the protein can also remove 5-bromouracil from mispairs with guanine); Homo sapiens [Neddermann 1994]
- uracil-mismatched double-stranded DNA + H2O -> uracil + double-stranded DNA with abasic site (removes uracil from G/U mismatches); Homo sapiens [Cortazar 2007]
- uracil-mismatched double-stranded DNA + H2O -> uracil + double-stranded DNA with abasic site (removes uracil from G/U mismatches, U/7,8-dihydro-oxoguanine and T/7,8-dihydro-oxoguanine mismatches); Pyrobaculum aerophilum [Yang 2000]
- uracil-mismatched double-stranded DNA + H2O -> uracil + double-stranded DNA with abasic site (the glycosylase removes uracil from G/U, C/U, and T/U base pairs faster than it removes thymine from G/T. It can even remove uracil from A/U base pairs, although at a very much lower rate); Homo sapiens [Waters 1998]
- uracil-mismatched double-stranded DNA + H2O -> uracil + double-stranded DNA with abasic site (thymine-DNA glycosylase is more active on mismatches containing uracil than on mismatches containing thymine); Homo sapiens [Waters 2000]

Metals and ions:
- 4Fe-4S cluster (the enzyme contains a binding motif for the 4Fe-4S cluster); Pyrobaculum aerophilum [Yang 2000]

Activators (+):
- AP andonuclease 1 is able to stimulate the turnover of TDG on a G/T substrate; Homo sapiens [Cortazar 2007]
- AP1 (TDG activity is stimulated by APE1); Mus musculus, Homo sapiens [Visnes 2009]
- SUMO-1 (TDG interacts with, but also is modified by SUMO-1 and SUMO-3, SUMOs are small ubiquitin like modifiers, small polypeptides structurally related to ubiquitin that interact with and/or are attached to other proteins. SUMO conjugation involves Lys330 located in a C-terminal SUMOylation consensus motif, VKEE, it is ATP-dependent and, when performed in cell extracts, stimulated by the presence of DNA. SUMO attachment to K330 affects structural and enzymatic properties of TDG. The modified glycosylase is not longer able to interact with free SUMO or SUMO-conjugated proteins, or to bind stably to AP-sites or any other DNA. Yet, it processes a G-U substrate with enhanced efficiency due to an induced enzymatic turnover but, at the same time, loses its ability to hydrolyze T from a G-T substrate); Homo sapiens [Cortazar 2007]
- SUMO-3 (TDG interacts with, but also is modified by SUMO-1 and SUMO-3, SUMOs are small ubiquitin like modifiers, small polypeptides structurally related to ubiquitin that interact with and/or are attached to other proteins. SUMO conjugation involves Lys330 located in a C-terminal SUMOylation consensus motif, VKEE, it is ATP-dependent and, when performed in cell extracts, stimulated by the presence of DNA. SUMO attachment to K330 affects structural and enzymatic properties of TDG. The modified glycosylase is not longer able to interact with free SUMO or SUMO-conjugated proteins, or to bind stably to AP-sites or any other DNA. Yet, it processes a G-U substrate with enhanced efficiency due to an induced enzymatic turnover but, at the same time, loses its ability to hydrolyze T from a G-T substrate); Homo sapiens [Cortazar 2007]
- the enzyme can be stimulated by human AP endonuclease 1; Homo sapiens [Hang 2007]

Inhibitors (-):
- additional mismatch located at 3' of T/G have less inhibitory effect on the thymine removal than that located at 5' of T/G. Two additional mismatches located at each side of T/G completely inhibit the excision of thymine; Aeropyrum pernix [Liu 2010]
- no inhibition of TDG activity on methylated G:IU mispairs by the methyl binding domain; Homo sapiens [Aziz 2009]
- sumoylation dramatically impairs the enzyme's base-excision activity, such that guanine-thymine activity is reduced by more than 45fold and 5-formylcytosine and 5-carboxylcytosine are excised slowly, with a reaction half-life of more than 9 min at 37°C; Homo sapiens [Coey 2018]
- 2'-fluoro-2'-deoxyuridine; Homo sapiens [Kanaan 2015]
- 2'-fluoroarabino-5-formylcytidine; Homo sapiens [Naydenova 2019]
- Ca2+ (slight inhibition of the enzymic activity); Aeropyrum pernix [Liu 2010]
- Co2+ (complete inhibition at 5 mM); Aeropyrum pernix [Liu 2010]
- Cu2+ (complete inhibition at 5 mM); Aeropyrum pernix [Liu 2010]
- Mg2+ (slight inhibition of the enzymic activity); Aeropyrum pernix [Liu 2010]
- Mn2+ (complete inhibition at 5 mM); Aeropyrum pernix [Liu 2010]
- NaCl (NaCl completely inhibits the thymine removal at 0.4 M); Aeropyrum pernix [Liu 2010]
- Ni2+ (complete inhibition at 5 mM); Aeropyrum pernix [Liu 2010]
- Zn2+ (complete inhibition at 5 mM); Aeropyrum pernix [Liu 2010]

KM:
- pre-steady-state kinetics, and minimal kinetic mechanism for TDG, single turnover kinetics, detailed, overview; Homo sapiens [Maiti 2009]
- 0.000012 mM for uracil-mismatched double-stranded DNA (excision of uracil from U/G mismatches); Homo sapiens [Saparbaev 1998]
- 0.0000128 mM for thymine-mismatched double-stranded DNA (excision of thymine from T/G mismatches); Homo sapiens [Saparbaev 1998]
- 0.0000243 mM for 3,N4-ethenocytosine-mismatched double-stranded DNA (excision of 3,N4-ethenocytosine from 3,N4-ethenocytidine/G mismatches); Homo sapiens [Saparbaev 1998]

kcat:
- effect of the 5'-flanking base pair on kcat; Homo sapiens [Waters 2000]
- the 5'-flanking base pair to G/T mismatches influences the rate of removal of thymine from G/T mismatch: kcat values with C/G, T/A, G/C, and A/T as the 5'-base pair are 0.91, 0.023, 0.0046, and 0.0013 per min, respectively. kcat values for removal of thymine from S6-methylthioguanine/T with C/G, T/A, G/C, and A/T as the 5'-base pair are 0.026, 0.018, 0.0017, and 0.0010 min, respectively; Homo sapiens [Waters 1998]
- 0.000015 s-1 for thymine-mismatched double-stranded DNA (excision of thymine from T/G mismatches); Homo sapiens [Saparbaev 1998]
- 0.000153 s-1 for 3,N4-ethenocytosine-mismatched double-stranded DNA (excision of 3,N4-ethenocytosine from 3,N4-ethenocytidine/G mismatches); Homo sapiens [Saparbaev 1998]
- 0.00035 s-1 for uracil-mismatched double-stranded DNA (excision of uracil from U/G mismatches); Homo sapiens [Saparbaev 1998]
- 0.0036 s-1 for thymine-mismatched double-stranded DNA (cleavage of thymine from G/T mismatch); Homo sapiens [Bennett 2006]
- 0.043 s-1 for uracil-mismatched double-stranded DNA (cleavage of uracil from G/U mismatch); Homo sapiens [Bennett 2006]
- 2.1 s-1 for 5-chlorouracil-mismatched double-stranded DNA (cleavage of 5-chlorouracil from G/5-chlorouracil mismatch); Homo sapiens [Bennett 2006]
- 3.7 s-1 for 5-fluorouracil-mismatched double-stranded DNA (cleavage of 5-fluorouracil from G/5-fluorouracil mismatch); Homo sapiens [Bennett 2006]

Specific activity:
- glycosylase activity of the recombinant enzyme, differential G-T processing, overview; Drosophila melanogaster, Homo sapiens [Hardeland 2003]
- low catalytic turnover of TDG; Mus musculus, Homo sapiens [Visnes 2009]

Function:
- opposing roles of CBP/p300 and PKCalpha in regulating the DNA repair functions of TDG, the interplay of acetylation and phosphorylation of TDG in vivo may be critically important in the maintenance of CpG dinucleotides and epigenetic regulation; Mus musculus [Mohan 2010]
- malfunction (enzyme knockdown by shRNAs inhibits the proliferation of colorectal cancer cells in vitro and in vivo); Homo sapiens [Xu 2014]
- malfunction (enzyme knockdown in melanoma cell lines causes cell cycle arrest, senescence, and death by mitotic alterations, alters the transcriptome and methylome, and impairs xenograft tumor formation); Homo sapiens [Mancuso 2019]
- malfunction (enzyme-knockdown cells exhibit higher resistance to cell death caused by the induction of etheno-DNA adducts, lower repair activityfor 3,N4-ethenocytosine, and a modest acceleration of mutations caused by 3,N4-ethenocytosine,compared with the rate in control cells); Homo sapiens [Goto 2014]
- malfunction (the enzyme interacts with the CH3 domain of histone acetyltransferase p300 to allosterically promote p300 activity to specific lysines on histone H3 (K18 and K23). The absence of the enzyme in mouse embryonic fibroblasts leads to a reduction in the rate of histone acetylation); Homo sapiens [Henry 2016]
- physiological function (TDG plays an integral role in CpG maintenance by excising mispaired thymine and uracil in a CpG context and also participates in transcriptional regulation via gene-specific CpG demethylation and functional interactions with the transcription machinery); Mus musculus [Mohan 2010]
- physiological function (TDG seems not to have an important function in uracil repair compared with the leading enzymes UNG2 and SMUG1, EC 3.2.2.27); Mus musculus, Homo sapiens [Visnes 2009]
- physiological function (the enzyme does not affect HBV replication, but the hepatitis B virus X-protein strongly inhibits enzyme-initiated base excision repair); Homo sapiens [van de Klundert 2012]
- physiological function (the enzyme functions in base excision repair and also acts as a key enzyme that participates in active DNA demethylation. Aberrant enzyme expression causes epigenetic modifications and meiotic cell cycle arrest of mouse oocytes); Mus musculus [Ma 2015]
- physiological function (the enzyme plays key roles in sustaining genome integrity because of its ability to selectively remove thymine from G/T mismatches through the DNA base excision repair pathway. The enzyme is actively involved in epigenetic regulation by participating in the DNA 5-methylcytosine demethylation processes); Homo sapiens [Chen 2013]
- physiological function (the enzyme shows repair activities toward etheno-DNA adducts); Homo sapiens [Goto 2014]
- physiological function (thymine DNA glycosylase up-regulates Wnt signaling by interacting with the transcription factor TCF4 and coactivator CREB-binding protein/p300 in the Wnt pathway); Homo sapiens [Xu 2014]
- physiological function (when enzyme concentrations approach those of histones, the enzyme acts as a competitive inhibitor of p300 histone acetylation); Homo sapiens [Henry 2016]

Expression:
- up-regulated (in colorectal cancer patients, enzyme levels are significantly higher in tumor tissues than in the adjacent normal tissues); Homo sapiens [Xu 2014]
- up-regulated (wild type p53 binds to a domain of the enzyme promoter containing two p53 consensus response elements and activates its transcription); Homo sapiens [da Costa 2012]

Localisation:
- cytoplasm; Homo sapiens [da Costa 2012]
- cytoplasm (before germinal vesicle breakdown the enzyme is released from the nucleus into the cytoplasm); Mus musculus [Ma 2015]
- nucleus; Homo sapiens, Mus musculus [Baba 2006, Li 2010, Mohan 2010, da Costa 2012, Xu 2014, Ma 2015]
- nucleus (in untransfected MCF-7 cells, endogenous TDG staining is observed in a granular pattern throughout the nucleoplasm. A subpopulation of cells consistently displays increased staining within the promyelocytic leukemia protein oncogenic domains. SUMO-1 binding activity of TDG may be required for targeting to these nuclear structures); Homo sapiens [Mohan 2007]

Source tissue:
- TDG is strictly cell-cycle regulated. TDG is regulated, opposite to UNG2, EC 3.2.2.27, by displaying the highest expression in the G1-phase and the lowest in the S-phase; Mus musculus, Homo sapiens [Visnes 2009]
- tumors which overexpress MMTV-v-Ha-ras or MMTV-c-myc transgenes or mice heterozygous for p53 gene disruption, all show elevated TDG and methyl transferase expression specific to the transformed tissue; Mus musculus [Niederreither 1998]
- bone (proliferating regions of the fetal bone); Mus musculus [Niederreither 1998]
- brain (fetal, high expression); Mus musculus [Niederreither 1998]
- bronchial epithelial cell; Homo sapiens [da Costa 2012]
- colorectal cancer cell; Homo sapiens [Xu 2014]
- fetus (TDG transcripts are uniformly and ubiquitously expressed from 7.5 days post-coitum, but are then markedly enriched in specific tissues of the developing fetus. At 14.5 gestational days, TDG is strongly expressed in the developing nervous system, thymus, lung, liver, kidney and intestine. At later stages, high levels of expression were detected in the thymus, brain, nasal epithelium and within proliferating regions of the intestine, skin, kidney, teeth and bone); Mus musculus [Niederreither 1998]
- HEK-293T cell; Homo sapiens [van de Klundert 2012]
- HeLa cell; Homo sapiens [Neddermann 1993, Waters 2000, Neddermann 1994, Chen 2013]
- intestine (proliferating regions of the fetal intestine); Mus musculus [Niederreither 1998]
- kidney (proliferating regions of the fetal kidney); Mus musculus [Niederreither 1998]
- liver; Homo sapiens [Kim 2008]
- MCF-10A cell; Homo sapiens [Chen 2013]
- MCF-7 cell; Homo sapiens [Chen 2013, Bai 2019]
- MCF-7 cell (in untransfected MCF-7 cells, endogenous TDG staining is observed in a granular pattern throughout the nucleoplasm. A subpopulation of cells consistently displays increased staining within the promyelocytic leukemia protein oncogenic domains. SUMO-1 binding activity of TDG may be required for targeting to these nuclear structures. Sumoylation of TDG regulates association with CREB-binding protein and subnuclear localization); Homo sapiens [Mohan 2007]
- Mel501 cell; Homo sapiens [Mancuso 2019]
- melanocyte; Homo sapiens [Mancuso 2019]
- melanoma cell; Mus musculus, Homo sapiens [Li 2010, Mancuso 2019]
- Mull cell; Homo sapiens [Mancuso 2019]
- NIH-3T3 cell; Mus musculus [Mohan 2010]
- olfactory epithelium (fetal, high expression); Mus musculus [Niederreither 1998]
- oocyte; Mus musculus [Ma 2015]
- P-19 cell (EC cell); Mus musculus [Mohan 2010]
- SK-MEL-28 cell; Homo sapiens [Mancuso 2019]
- skin (proliferating regions of the fetal skin); Mus musculus [Niederreither 1998]
- thymus (fetal, high expression); Mus musculus [Niederreither 1998]
- thymus (highest expression); Homo sapiens [Waters 2000]
- tooth (proliferating regions of the fetal teeth); Mus musculus [Niederreither 1998]

Post-translational modification:
- TDG catalytic efficiency of the protein is increased by SUMOylation; Mus musculus, Homo sapiens [Visnes 2009]
- acetylation (TDG lysines are acetylated by CREB-binding protein, CBP, and p300. Acetylation of the N-terminal region abrogates high-affinity DNA binding and selectively prevents processing of G:T mispairs. TDG acetylation and phosphorylation are mutually exclusive, and their interplay dramatically alters the DNA mispair-processing functions of TDG); Mus musculus [Mohan 2010]
- phosphoprotein (protein kinase C alpha interacts with TDG and phosphorylates N-terminal serine residues adjacent to lysines acetylated by CREB-binding protein, CBP, and p300. TDG acetylation and phosphorylation are mutually exclusive, and their interplay dramatically alters the DNA mispair-processing functions of TDG. Phosphorylation does not markedly alter DNA interactions, but may preserve G:T processing in vivo by preventing CBP-mediated acetylation); Mus musculus [Mohan 2010]

Variants:
- construction of a His-tagged truncated Thd1p variant comprising residues 650M-1063N from Escherichia coli strain BL21 (DE3); Drosophila melanogaster [Hardeland 2003]
- D133A (the mutation significantly reduces the enzymes ability to enhance Wnt signaling); Homo sapiens [Xu 2014]
- H151A (the mutant shows increased transition rates and activity compared to the wild type enzyme); Homo sapiens [Kanaan 2015]
- H151A (the mutation results in a 2fold decrease in enzymatic activity); Homo sapiens [Naydenova 2019]
- N140A (inactive); Homo sapiens [Xu 2014, Zhang 2012]
- N140A (site-directed mutagenesis, the mutant variant binds substrate DNA with the same tight affinity as wild-type TDG, but it has no detectable base excision activity for a G:T substrate, and its excision rate is vastly diminished for G:U, G:FU, i.e. fluorouridine, and G:BrU, i.e. bromodeoxyuridine, substrates. Altered kinetics compared to the wild-type enzyme, overview); Homo sapiens [Maiti 2009]
- N140A (the mutant exhibits 1800fold and more than 20000fold reduced activity at pH 6.0 after 24 h for guanine:uracil and after 72 h for guanine:5-carboxylcytosine, respectively); Homo sapiens [Hashimoto 2013]
- N140A (the mutation completely depletes guanine-thymine glycosylase activity and causes a huge (27000fold) loss in guanine-uracil activity); Homo sapiens [Coey 2016]
- N140A (the mutation results in a decrease of enzymatic activity); Homo sapiens [Naydenova 2019]
- N140A/R275L (site-directed mutagenesis, altered kinetics compared to the wild-type enzyme, overview); Homo sapiens [Maiti 2009]
- N140D (the mutant exhibits 96fold and 5fold reduced activity at pH 6.0 after 24 h for guanine:uracil and after 72 h for guanine:5-carboxylcytosine, respectively); Homo sapiens [Hashimoto 2013]
- N140D/N157D (the mutant exhibits no activity for DNA containing guanine:uracil and guanine:5-carboxylcytosine pairs); Homo sapiens [Hashimoto 2013]
- N157A (the mutant exhibits 6fold and 3fold reduced activity at pH 6.0 after 24 h for guanine:uracil and after 72 h for guanine:5-carboxylcytosine, respectively); Homo sapiens [Hashimoto 2013]
- N157D (the mutant exhibits 1350fold and 1.1fold reduced activity at pH 6.0 after 24 h for guanine:uracil and after 72 h for guanine:5-carboxylcytosine, respectively); Homo sapiens [Hashimoto 2013]
- N157D/N230D (the mutant exhibits 135fold reduced activity and no activity at pH 6.0 after 24 h for guanine:uracil and after 72 h for guanine:5-carboxylcytosine, respectively); Homo sapiens [Hashimoto 2013]
- N230D (the mutant exhibits 32fold and 3fold reduced activity at pH 6.0 after 24 h for guanine:uracil and after 72 h for guanine:5-carboxylcytosine, respectively); Homo sapiens [Hashimoto 2013]
- P65A (the mutant shows impaired activity compared to the wild type enzyme); Homo sapiens [Henry 2016]
- R275A (site-directed mutagenesis, altered kinetics compared to the wild-type enzyme, overview); Homo sapiens [Maiti 2009]
- R275L (site-directed mutagenesis, altered kinetics compared to the wild-type enzyme, overview); Homo sapiens [Maiti 2009]
- T197A (the mutation causes a 32fold reduction in guanine-thymine glycosylase activity); Homo sapiens [Coey 2016]
- T197A (the mutation results in a decrease of enzymatic activity); Homo sapiens [Naydenova 2019]

References:
[Kim 2008] Kim, E.-J.; Um, S.-J. Thymine-DNA glycosylase interacts with and functions as a coactivator of p53 family proteins (2008), Biochem. Biophys. Res. Commun., 377, 838-842.
[Sibghat-Ullah; Gallinari 1996] Sibghat-Ullah; Gallinari, P.; Xu, Y.Z.; Goodman, M.F.; Bloom, L.B.; Jiricny, J.; Day, R.S. 3rd. Base analog and neighboring base effects on substrate specificity of recombinant human G:T mismatch-specific thymine DNA-glycosylase (1996), Biochemistry, 35, 12926-12932.
[Neddermann 1996] Neddermann, P.; Gallinari, P.; Lettieri, T.; Schmid, D.; Truong, O.; Hsuan, J.J.; Wiebauer, K.; Jiricny, J. Cloning and expression of human G/T mismatch-specific thymine-DNA glycosylase (1996), Biol. Chem., 271, 12767-12774.
[Hang 2007] Hang, B.; Guliaev, A.B. Substrate specificity of human thymine-DNA glycosylase on exocyclic cytosine adducts (2007), Chem. Biol. Interact., 165, 230-238.
[Cortazar 2007] Cortazar, D.; Kunz, C.; Saito, Y.; Steinacher, R.; Schär, P. The enigmatic thymine DNA glycosylase (2007), DNA Repair, 6, 489-504.
[Bennett 2006] Bennett, M.T.; Rodgers, M.T.; Hebert, A.S.; Ruslander, L.E.; Eisele, L.; Drohat, A.C. Specificity of human thymine DNA glycosylase depends on N-glycosidic bond stability (2006), J. Am. Chem. Soc., 128, 12510-12519.
[Neddermann 1993] Neddermann, P.; Jiricny, J. The purification of a mismatch-specific thymine-DNA glycosylase from HeLa cells (1993), J. Biol. Chem., 268, 21218-21224.
[Waters 1998] Waters, T.R. Swann, P.F.: Kinetics of the action of thymine DNA glycosylase (1998), J. Biol. Chem., 273, 20007-20014.
[Abu 2003] Abu, M.; Waters, T.R. The main role of human thymine-DNA glycosylase is removal of thymine produced by deamination of 5-methylcytosine and not removal of ethenocytosine (2003), J. Biol. Chem., 278, 8739-8744.
[Morgan 2007] Morgan, M.T.; Bennett, M.T.; Drohat, A.C. Excision of 5-halogenated uracils by human thymine DNA glycosylase. Robust activity for DNA contexts other than CpG (2007), J. Biol. Chem., 282, 27578-27586.
[Baba 2006] Baba, D.; Maita, N.; Jee, J.G.; Uchimura, Y.; Saitoh, H.; Sugasawa, K.; Hanaoka, F.; Tochio, H.; Hiroaki, H.; Shirakawa, M. Crystal structure of SUMO-3-modified thymine-DNA glycosylase (2006), J. Mol. Biol., 359, 137-147.
[Mohan 2007] Mohan, R.D.; Rao, A.; Gagliardi, J.; Tini, M. SUMO-1-dependent allosteric regulation of thymine DNA glycosylase alters subnuclear localization and CBP/p300 recruitment (2007), Mol. Cell. Biol., 27, 229-243.
[Waters 2000] Waters, T.R.; Swann, P.F. Thymine-DNA glycosylase and G to A transition mutations at CpG sites (2000), Mutat. Res., 462, 137-147.
[Hardeland 2003] Hardeland, U.; Bentele, M.; Jiricny, J.; Schaer, P. The versatile thymine DNA-glycosylase: a comparative characterization of the human, Drosophila and fission yeast orthologs (2003), Nucleic Acids Res., 31, 2261-2271.
[Li 2007] Li, Y.Q.; Zhou, P.Z.; Zheng, X.D. Walsh, C.P.; Xu, G.L.: Association of Dnmt3a and thymine DNA glycosylase links DNA methylation with base-excision repair (2007), Nucleic Acids Res., 35, 390-400.
[Niederreither 1998] Niederreither, K.; Harbers, M.; Chambon, P.; Dolle, P. Expression of T:G mismatch-specific thymidine-DNA glycosylase and DNA methyl transferase genes during development and tumorigenesis (1998), Oncogene, 17, 1577-1585.
[Neddermann 1994] Neddermann, P.; Jiricny, J. Efficient removal of uracil from GNU mispairs by the mismatch-specific thymine DNA glycosylase from HeLa cells (1994), Proc. Natl. Acad. Sci. USA, 91, 1642-1646.
[Saparbaev 1998] Saparbaev, M.; Laval, J. 3,N4-ethenocytosine, a highly mutagenic adduct, is a primary substrate for Escherichia coli double-stranded uracil-DNA glycosylase and human mismatch-specific thymine-DNA glycosylase (1998), Proc. Natl. Acad. Sci. USA, 95, 8508-8513.
[Li 2010] Li, S.; Huang, Q.; Wang, L.; Lan, Y.; Zhang, X.; Yang, B.; Du, P.; Hua, Z. A convenient spectrometric assay system for intracellular quantitative measurement of DNA glycosylase activity (2010), Acta Biochim. Biophys. Sin. (Shanghai), 42, 381-387.
[Aziz 2009] Aziz, M.A.; Schupp, J.E.; Kinsella, T.J. Modulation of the activity of methyl binding domain protein 4 (MBD4/MED1) while processing iododeoxyuridine generated DNA mispairs (2009), Cancer Biol. Ther., 8, 1156-1163.
[Maiti 2009] Maiti, A.; Morgan, M.T.; Drohat, A.C. Role of two strictly conserved residues in nucleotide flipping and N-glycosylic bond cleavage by human thymine DNA glycosylase (2009), J. Biol. Chem., 284, 36680-36688.
[Mohan 2010] Mohan, R.D.; Litchfield, D.W.; Torchia, J.; Tini, M. Opposing regulatory roles of phosphorylation and acetylation in DNA mispair processing by thymine DNA glycosylase (2010), Nucleic Acids Res., 38, 1135-1148.
[Visnes 2009] Visnes, T.; Doseth, B.; Pettersen, H.; Hagen, L.; Sousa, M.; Akbari, M.; Otterlei, M.; Kavli, B.; Slupphaug, G.; Krokan, H. Uracil in DNA and its processing by different DNA glycosylases (2009), Philos. Trans. R. Soc. Lond. B Biol. Sci., 364, 563-568.
[Liu 2010] Liu, X.P.; Li, C.P.; Hou, J.L.; Liu, Y.F.; Liang, R.B.; Liu, J.H. Expression and characterization of thymine-DNA glycosylase from Aeropyrum pernix (2010), Protein Expr. Purif., 70, 1-6.
[Yang 2000] Yang, H.; Fitz-Gibbon, S.; Marcotte, E.M.; Tai, J.H.; Hyman, E.C.; Miller, J.H. Characterization of a thermostable DNA glycosylase specific for U/G and T/G mismatches from the hyperthermophilic archaeon Pyrobaculum aerophilum (2000), J. Bacteriol., 182, 1272-1279.
[da Costa 2012] da Costa, N.M.; Hautefeuille, A.; Cros, M.P.; Melendez, M.E.; Waters, T.; Swann, P.; Hainaut, P.; Pinto, L.F. Transcriptional regulation of thymine DNA glycosylase (TDG) by the tumor suppressor protein p53 (2012), Cell Cycle, 11, 4570-4578.
[Chen 2013] Chen, C.; Zhou, D.; Tang, H.; Liang, M.; Jiang, J. A sensitive, homogeneous fluorescence assay for detection of thymine DNA glycosylase activity based on exonuclease-mediated amplification (2013), Chem. Commun. (Camb. ), 49, 5874-5876.
[Hashimoto 2013] Hashimoto, H.; Zhang, X.; Cheng, X. Activity and crystal structure of human thymine DNA glycosylase mutant N140A with 5-carboxylcytosine DNA at low pH (2013), DNA Repair, 12, 535-540.
[Goto 2014] Goto, M.; Shinmura, K.; Matsushima, Y.; Ishino, K.; Yamada, H.; Totsuka, Y.; Matsuda, T.; Nakagama, H.; Sugimura, H. Human DNA glycosylase enzyme TDG repairs thymine mispaired with exocyclic etheno-DNA adducts (2014), Free Radic. Biol. Med., 76, 136-146.
[Xu 2014] Xu, X.; Yu, T.; Shi, J.; Chen, X.; Zhang, W.; Lin, T.; Liu, Z.; Wang, Y.; Zeng, Z.; Wang, C.; Li, M.; Liu, C. Thymine DNA glycosylase is a positive regulator of Wnt signaling in colorectal cancer (2014), J. Biol. Chem., 289, 8881-8890.
[Ma 2015] Ma, J.Y.; Zhao, K.; OuYang, Y.C.; Wang, Z.B.; Luo, Y.B.; Hou, Y.; Schatten, H.; Shen, W.; Sun, Q.Y. Exogenous thymine DNA glycosylase regulates epigenetic modifications and meiotic cell cycle progression of mouse oocytes (2015), Mol. Hum. Reprod., 21, 186-194.
[Zhang 2012] Zhang, L.; Lu, X.; Lu, J.; Liang, H.; Dai, Q.; Xu, G.L.; Luo, C.; Jiang, H.; He, C. Thymine DNA glycosylase specifically recognizes 5-carboxylcytosine-modified DNA (2012), Nat. Chem. Biol., 8, 328-330.
[van de Klundert 2012] van de Klundert, M.A.; van Hemert, F.J.; Zaaijer, H.L.; Kootstra, N.A. The hepatitis B virus X protein inhibits thymine DNA glycosylase initiated base excision repair (2012), PLoS ONE, 7, e48940.
[Bai 2019] Bai, W.; Wei, Y.; Zhang, Y.; Bao, L.; Li, Y. Label-free and amplified electrogenerated chemiluminescence biosensing for the detection of thymine DNA glycosylase activity using DNA-functionalized gold nanoparticles triggered hybridization chain reaction (2019), Anal. Chim. Acta, 1061, 101-109 .
[Henry 2016] Henry, R.A.; Mancuso, P.; Kuo, Y.M.; Tricarico, R.; Tini, M.; Cole, P.A.; Bellacosa, A.; Andrews, A.J. Interaction with the DNA repair protein thymine DNA glycosylase regulates histone acetylation by p300 (2016), Biochemistry, 55, 6766-6775 .
[Kanaan 2015] Kanaan, N.; Crehuet, R.; Imhof, P. Mechanism of the glycosidic bond cleavage of mismatched thymine in human thymine DNA glycosylase revealed by classical molecular dynamics and quantum mechanical/molecular mechanical calculations (2015), J. Phys. Chem. B, 119, 12365-12380 .
[Naydenova 2019] Naydenova, E.; Dietschreit, J.C.B.; Ochsenfeld, C. Reaction mechanism for the N-glycosidic bond cleavage of 5-formylcytosine by thymine DNA glycosylase (2019), J. Phys. Chem. B, 123, 4173-4179 .
[Malik 2015] Malik, S.S.; Coey, C.T.; Varney, K.M.; Pozharski, E.; Drohat, A.C. Thymine DNA glycosylase exhibits negligible affinity for nucleobases that it removes from DNA (2015), Nucleic Acids Res., 43, 9541-9552 .
[Coey 2016] Coey, C.T.; Malik, S.S.; Pidugu, L.S.; Varney, K.M.; Pozharski, E.; Drohat, A.C. Structural basis of damage recognition by thymine DNA glycosylase Key roles for N-terminal residues (2016), Nucleic Acids Res., 44, 10248-10258 .
[Coey 2018] Coey, C.T.; Drohat, A.C. Defining the impact of sumoylation on substrate binding and catalysis by thymine DNA glycosylase (2018), Nucleic Acids Res., 46, 5159-5170 .
[Mancuso 2019] Mancuso, P.; Tricarico, R.; Bhattacharjee, V.; Cosentino, L.; Kadariya, Y.; Jelinek, J.; Nicolas, E.; Einarson, M.; Beeharry, N.; Devarajan, K.; Katz, R.A.; Dorjsuren, D.G.; Sun, H.; Simeonov, A.; Giordano, A.; Testa, J.R.; Davidson, G.; Davidson, I.; Larue, L.; Sobol, R.W.; Yen, T.J.; Bellacosa, A. Thymine DNA glycosylase as a novel target for melanoma (2019), Oncogene, 38, 3710-3728 .